Caption: TCA cycle with proposed alternative pathway for converting α-ketoglutarate to succinate in Mtb.
Paper: Variant tricarboxylic acid cycle in Mycobacterium tuberculosis: Identification of α-ketoglutarate decarboxylase. Jing Tian, et al. Proc Natl Acad Sci U S A. 2005 Jul 26;102(30):10670-10675. PMC1180764, F4
Pathway figure: TCA cycle with proposed alternative pathway for converting Alpha-ketoglutarate to succinate in Mtb
